# Methadone Metabolism Pathway (SMP0000624, PW000600)

Organism: Homo sapiens
Category: Drug Metabolism

## Summary
Methadone exerts its analgesic by acting on the mu-opioid receptor of sensory neurons. Binding to the mu-opioid receptor activates associated G(i) proteins. These subsequently act to inhibit adenylate cyclase, reducing the level of intracellular cAMP. G(i) also activates potassium channels and inactivates calcium channels causing the neuron to hyperpolarize. The end result is decreased nerve conduction and reduced neurotransmitter release, which blocks the perception of pain signals. Methadone further acts as an antagonist at the NMDA receptor, reducting calcium influx and neuronal excitability.

## Reactions and transport
1. Transport: Methadone [Cytoplasm] => Methadone [Extracellular Space]
2. Methadone => 2-ethyl-1,5-dimethyl-3,3-diphenylpyrrolinium (EDDP); enzyme: Cytochrome P450 3A4 (CYP3A4), Cytochrome P450 2D6 (CYP2D6), Cytochrome P450 2C19 (CYP2C19), Cytochrome P450 2B6 (CYP2B6), Cytochrome P450 2C8 (CYP2C8), Cytochrome P450 3A7 (CYP3A7); EC 1.14.13.-
3. NADH + Oxygen + 2-ethyl-1,5-dimethyl-3,3-diphenylpyrrolinium (EDDP) => Water + Formaldehyde + NAD + 2-Ethyl-5-methyl-3,3-diphenyl-1-pyrroline; enzyme: Cytochrome P450 3A7 (CYP3A7); EC 1.14.14.1; in Endoplasmic Reticulum Membrane

## Regulation
Inhibition (-): Methadone inhibition of Glutamate receptor ionotropic; Methadone; Glutamate receptor ionotropic (GRIN3A, GRIN1, GRIN2A) [Cell Membrane]
Activation (+): Methadone activation of Mu-type opioid receptor; Methadone; Mu-type opioid receptor (OPRM1) [Cell Membrane]

## Linked pathways
Methadone inhibition of Glutamate receptor ionotropic; Methadone activation of Mu-type opioid receptor

## Proteins
Cytochrome P450 2D6 (CYP2D6, P10635); Cytochrome P450 3A7 (CYP3A7, P24462); Cytochrome P450 3A4 (CYP3A4, P08684); Cytochrome P450 2B6 (CYP2B6, P20813); Glutamate [NMDA] receptor subunit 3A (GRIN3A, Q8TCU5); Cytochrome P450 2C8 (CYP2C8, P10632); Mu-type opioid receptor (OPRM1, P35372); Cytochrome P450 2C19 (CYP2C19, P33261); Glutamate [NMDA] receptor subunit zeta-1 (GRIN1, Q05586); Glutamate [NMDA] receptor subunit epsilon-1 (GRIN2A, Q12879)

## Metabolites
2-Ethyl-5-methyl-3,3-diphenyl-1-pyrroline; 2-ethyl-1,5-dimethyl-3,3-diphenylpyrrolinium (EDDP); Formaldehyde; Methadone; NAD; NADH; Oxygen; Water

## References
PMID 18331375, PMID 25864721, PMID 8406025, PMID 7679115, PMID 21499247, PMID 23933819, PMID 24504326, PMID 11735224, PMID 11880201, PMID 11853319, PMID 7905839, PMID 7957926, PMID 7891175, PMID 11470993, PMID 15190123, PMID 2573390, PMID 11950794, PMID 9732415